References for The Mastoparin Peptide 1 (MPP1) Family (TC 1.C.118)

Leite, N.B., A. Aufderhorst-Roberts, M.S. Palma, S.D. Connell, J.R. Neto, and P.A. Beales. (2015). PE and PS Lipids Synergistically Enhance Membrane Poration by a Peptide with Anticancer Properties. Biophys. J. 109: 936-947.
Quinn, B.J., E.J. Welch, A.C. Kim, M.A. Lokuta, A. Huttenlocher, A.A. Khan, S.M. Kuchay, and A.H. Chishti. (2009). Erythrocyte scaffolding protein p55/MPP1 functions as an essential regulator of neutrophil polarity. Proc. Natl. Acad. Sci. USA 106: 19842-19847.
Souza, B.M., M.A. Mendes, L.D. Santos, M.R. Marques, L.M. César, R.N. Almeida, F.C. Pagnocca, K. Konno, and M.S. Palma. (2005). Structural and functional characterization of two novel peptide toxins isolated from the venom of the social wasp Polybia paulista. Peptides 26: 2157-2164.